# hsa-miR-4724-3p

Organism: Homo sapiens
Source: miRTarBase
Content: experimentally tested microRNA to target interactions; genes are those of the organism named

Weak evidence from HITS-CLIP, PMID 19536157 (1):
RBM15B

Weak evidence from HITS-CLIP, PMID 23313552 (4):
RUFY2, CD164, ZNF208, ZNF117

Weak evidence from HITS-CLIP, PMID 23824327 (14):
ARHGAP9, COA4, KIF5C, PALM2AKAP2, EIF4G3, ANTXR2, KCNN3, TM9SF4, TBX4, RXRA, ERI1, CCDC121, HPS4, ACER3

Weak evidence from PAR-CLIP, HITS-CLIP, PMID 21572407 (1):
- MYLIP (myosin regulatory light chain interacting protein)

Weak evidence from PAR-CLIP, PMID 20371350 (1):
ZNF107

Weak evidence from PAR-CLIP, PMID 21572407 (7):
CD46 DUSP8 MAPK6 PURA STAM TWF1 ZNF589

Weak evidence from PAR-CLIP, PMID 22012620 (6):
- BPTF (bromodomain PHD finger transcription factor)
- DPYSL2 (dihydropyrimidinase like 2)
- FBXO47 (F-box protein 47)
- MIA3 (MIA SH3 domain ER export factor 3)
- SRSF10 (serine and arginine rich splicing factor 10)
- YES1 (YES proto-oncogene 1, Src family tyrosine kinase)

Weak evidence from PAR-CLIP, PMID 22100165 (1):
- ZNF562 (zinc finger protein 562)

Weak evidence from PAR-CLIP, PMID 22291592 (2):
DCAF8 RPS6KA3

Weak evidence from PAR-CLIP, PMID 23446348 (1):
SRSF2

Weak evidence from PAR-CLIP, PMID 23592263 (3):
NARS1, SERINC3, XPOT

Weak evidence from PAR-CLIP, PMID 26701625 (1):
ADD1
